Belantamab mafodotin (USAN)
KEGG drug D11595
Also called: Belantamab mafodotin (genetical recombination) (JAN); Belantamab mafodotin-blmf; Blenrep (TN)

Properties:
* Formula: C6484H10008N1728O2030S44. (C49H66N6O11)4
* Exact mass: 149625.9884
* Mol weight: 149718.46
* Type: Antibody-drug conjugate

Efficacy:
* Antineoplastic

Diseases:
* Multiple myeloma

Targets:
* TNFRSF17 (BCMA, CD269)
* TUBB

Pathways of the targets:
* Cytokine-cytokine receptor interaction (hsa04060)
* Intestinal immune network for IgA production (hsa04672)

Classification:
* Anatomical Therapeutic Chemical (ATC) classification > L ANTINEOPLASTIC AND IMMUNOMODULATING AGENTS > L01 ANTINEOPLASTIC AGENTS > L01F MONOCLONAL ANTIBODIES AND ANTIBODY DRUG CONJUGATES > L01FX Other monoclonal antibodies and antibody drug conjugates > L01FX15 Belantamab mafodotin
* USP drug classification > Antineoplastics > Monoclonal Antibody/Antibody-Drug Conjugate > Anti-BCMA Antibodies > Belantamab Mafodotin
* Therapeutic category of drugs in Japan > 4  Agents affecting cellular function > 42  Antineoplastics > 429  Miscellaneous > 4291  Other Antitumors
* Target-based classification of drugs > Signaling molecules and receptors > Cytokine receptors > Tumor necrosis factor receptors > TNFRSF17 (BCMA, CD269)
* Target-based classification of drugs > Not elsewhere classified > Cellular process > Cytoskeleton > TUBB
* New drug approvals in the USA [br08319.html] > New molecular entities and new therapeutic biological products
* New drug approvals in Europe [br08329.html] > European public assessment reports (EPAR) authorised medicine
* New drug approvals in Japan [br08318.html] > Drugs with new active ingredients
* New drug approvals in the USA, Europe and Japan [br08328.html] > Approval dates by FDA, EMA and PMDA

Comment:
* Treatment of multiple myeloma
* Therapeutic category: 4291
* ATC code: L01FX15
* Product: D11595<JP>

Cross-references:
* PubChem: 405226462
